Organism: Roseovarius nubinhibens ISM
Source: RegPrecise 3
Regulator type: Transcription factor
Size: 1 genes in 1 operons
Method: comparative genomics reconstruction; positions are relative to the first gene's start codon

Regulated operons:
Operon pdxO
  Site: AATTGGACT-(15)-TACTGGCCA-(8)-AGACCAATA at -94 (score 13.5)
  pdxO (ISM_11780): Pyridoxamine 5'-phosphate oxidase-related, FMN-binding

Regulon: PdxW regulon
Biological process: Pyridoxine/pyridoxal homeostasis
Effector: Pyridoxal-5-phosphate
Regulator family: GntR/MocR
Regulator locus tag: ISM_11775
Regulog: PdxW - Rhodobacterales
